outer membrane protein YopM
KEGG ortholog K23478
Symbol: yopM

[Pathways]
- Yersinia infection (map05135)

[Networks]
- Yersinia (nt06183)
- NLR signaling (nt06521)
- Yersinia YopM to NLRP3 Inflammasome signaling pathway (N00863)
- Yersinia YopM to Pyrin Inflammasome signaling pathway (N00866)

[Cross-references]
- COG: COG4886

[References]
- Leung KY and Straley SC. The yopM gene of Yersinia pestis encodes a released protein having homology with the human platelet surface protein GPIb alpha. J Bacteriol 171:4623-32 (1989) PMID:2670888
